OptFlux repository model Arabidopsis_core_model: UMP synthesis
Organism: Arabidopsis thaliana
5 reactions and 4 genes.

1. Asp carbamoyltransferase, EC 2.1.3.2
   Carbamoyl phosphate + Aspartate -> Orthophosphate + N-Carbamoyl-L-aspartate  (chloroplast)
   Genes: PYRB

2. DHOase_h, EC 3.5.2.3
   N-Carbamoyl-L-aspartate -> H2O, water + Dihydroorotate  (chloroplast)
   Genes: PYR4

3. DHO dehydrogenase, EC 1.3.5.2
   H+, proton + Ubiquinone + Dihydroorotate -> Ubiquinol + Orotate  (mitochondrion)
   Genes: PYRD

4. ORO PR-transferase, EC 2.4.2.10
   5-Phosphoribosyl 1-pyrophosphate + Orotate -> H+, proton + Diphosphate, Pyrophosphate + Orotidine 5-phosphate  (cytosol)
   Genes: AT3G54470

5. OMP decarboxylase, EC 4.1.1.23
   H+, proton + Orotidine 5-phosphate -> CO2, carbon dioxide + Uridine 5-phosphate  (cytosol)
   Genes: AT3G54470